Proposed pathway for the assembly of P
Pseudomonas aeruginosa 1244 Pilin Glycosylation: Glycan Substrate Recognition. Joseph Horzempa, et al. J Bacteriol. 2006 Jun;188(12):4244-4252. PMC1482975, F3

Proposed pathway for the assembly of P. aeruginosa serogroup O11 O-antigen and pilin glycosylation. WbpL initiates O-antigen synthesis by the addition of nucleotide-activated N-acetyl fucosamine onto Und-P (). We propose that WbjE adds the second N-acetyl fucosamine, whereas WbjA adds the terminal glucose to complete the O11 subunit (). Subsequent O-antigen biosynthesis steps involve the transportation to the periplasm (Wzx), polymerization of O-antigen units (Wzy), chain length determination (Wzz), and linkage of the O antigen to the LPS core (WaaL) (, ). We have previously noted that LPS from PA103 wbjA::aacC1 contains a core + 2/3, indicating that the O-antigen subunit need not be complete prior to transfer to the lipid A-core (). In pilin glycosylation, PilO mediates the transfer of a single, complete O-subunit from Und-PP to pilin ().
